MNXR182880: pyruvate:[dihydrolipoyllysine-residue acetyltransferase]-lipoyllysine 2-oxidoreductase (decarboxylating, acceptor-acetylating)

Reaction: CO2 (MNXM13) + [Dihydrolipoyllysine-residue acetyltransferase] S-acetyldihydrolipoyllysine (MNXM738856) = pyruvate (MNXM23) + Enzyme N6-(lipoyl)lysine (MNXM741255)
Not balanced or not checked.

The same reaction in each source database:
- ModelSEED rxn39306 (pyruvate:[dihydrolipoyllysine-residue acetyltransferase]-lipoyllysine 2-oxidoreductase (decarboxylating, acceptor-acetylating)): Pyruvate + H+ + Enzyme N6-(lipoyl)lysine = CO2 + [Dihydrolipoyllysine-residue acetyltransferase] S-acetyldihydrolipoyllysine
